Left side:
- 1,3,5-trihydroxybenzene [phloroglucinol]: CHEBI:16204; formula C6H6O3, charge 0; SMILES Oc1cc(O)cc(O)c1
- S-adenosyl-L-methionine [S-adenosyl-L-methionine zwitterion]: CHEBI:59789; formula C15H23N6O5S, charge 1; SMILES C[S+](CC[C@H]([NH3+])C(=O)[O-])C[C@H]1O[C@@H](n2cnc3c(N)ncnc32)[C@H](O)[C@@H]1O
Right side:
- 3,5-dihydroxyanisole [flamenol]: CHEBI:136806; formula C7H8O3, charge 0; SMILES COc1cc(O)cc(O)c1
- S-adenosyl-L-homocysteine [S-adenosyl-L-homocysteine zwitterion]: CHEBI:57856; formula C14H20N6O5S, charge 0; SMILES Nc1ncnc2c1ncn2[C@@H]1O[C@H](CSCC[C@H]([NH3+])C(=O)[O-])[C@@H](O)[C@H]1O
- H(+) [hydron]: CHEBI:15378; formula H, charge 1; SMILES [H+]
Reaction SMILES (left to right): OC1=CC(O)=CC(O)=C1.C[S+](CC[C@H]([NH3+])C(=O)[O-])C[C@H]1O[C@@H](N2C=NC3=C2N=CN=C3N)[C@H](O)[C@@H]1O>>COC1=CC(O)=CC(O)=C1.NC1=NC=NC2=C1N=CN2[C@@H]1O[C@H](CSCC[C@H]([NH3+])C(=O)[O-])[C@@H](O)[C@H]1O.[H+]
Status: approved, chemically balanced.

Literature: PMID:15122041

These participants make up RHEA:80539: 1,3,5-trihydroxybenzene + S-adenosyl-L-methionine = 3,5-dihydroxyanisole + S-adenosyl-L-homocysteine + H(+)
Cross-references: MetaCyc RXN-9020
